Collagen type XXVIII trimer
Organism: Mus musculus
Complex Portal accession: CPX-3029
Also called: Type XXVIII collagen
Assembly: Homotrimer

Mediates both heterotypic and homotypic cell adhesion.

Properties: Triple-helices consisting of about 1000 amino acids per chain forming a coiled coil structure. Each polypeptide forms a left-handed helix in which every third residue, glycine, comes into the centre of the superhelix.

Gene Ontology: extracellular matrix structural constituent (GO:0005201); collagen type XXVIII trimer (GO:1990326)

Components:
Col28a1 (Collagen alpha-1(XXVIII) chain, UniProt Q2UY11), 3 copies

Evidence: biological system reconstruction evidence based on inference from background scientific knowledge used in manual assertion (ECO:0005547)
References: PMID 21963851, PMID 1916105, PMID 17876790